Reaction: maltoheptaose + H2O = beta-D-glucose + maltohexaose
Mass and charge balanced.

The same reaction in each source database:
- SABIO-RK: H2O + Maltoheptaose = beta-D-Glucose + Maltohexaose

Names: alpha-glucosidase; glucan 1,4-alpha-glucosidase
EC numbers: 3.2.1.20 (alpha-glucosidase); 3.2.1.3 (glucan 1,4-alpha-glucosidase)
Source identifiers: SABIO-RK 10232
MetaNetX MNXR129540
